pre-mRNA-splicing factor ATP-dependent RNA helicase DHX32
KEGG ortholog K18994
Symbol: DHX32
EC: 5.6.2.6

[Functional classification]
* KEGG Orthology (KO) > Brite Hierarchies > Protein families: genetic information processing > Spliceosome
* Enzymes > 5. Isomerases > 5.6  Isomerases altering macromolecular conformation > 5.6.2  Enzymes altering nucleic acid conformation > 5.6.2.6  RNA 3'-5' helicase
* Spliceosome > Other splicing related proteins > Spliceosome associated proteins (SAPs) > RNA helicase-like proteins

[Genes in model organisms]
* Homo sapiens (human): DHX32
* Mus musculus (house mouse): Dhx32
* Rattus norvegicus (rat): Dhx32
* Danio rerio (zebrafish): dhx32a, dhx32b

[Cross-references]
* GO: 0034458

[References]
* Abdelhaleem M. The novel helicase homologue DDX32 is down-regulated in acute lymphoblastic leukemia. Leuk Res 26:945-54 (2002) doi:10.1016/S0145-2126(02)00040-1
* Alli Z et al. A role for DHX32 in regulating T-cell apoptosis. Anticancer Res 27:373-7 (2007)
